# rhamnosyltransferase subunit B
KEGG ortholog K18101
Symbol: rhlB
EC: 2.4.1.-

Pathways:
  Quorum sensing (map02024)
  Biofilm formation - Pseudomonas aeruginosa (map02025)

Functional classification:
  KEGG Orthology (KO) > Brite Hierarchies > Protein families: metabolism > Glycosyltransferases
  Glycosyltransferases > Polysaccharide > Bacterial polysaccharide (excluding LPS)

Genes in model organisms:
  Pseudomonas aeruginosa PAO1: rhlB

Cross-references:
  COG: COG1819
  CAZy: GT1

References:
  Ochsner UA et al. Isolation, characterization, and expression in Escherichia coli of the Pseudomonas aeruginosa rhlAB genes encoding a rhamnosyltransferase involved in rhamnolipid biosurfactant synthesis. J Biol Chem 269:19787-95 (1994) PMID:8051059
